Mir297c (MGI:MGI:3718506)
Organism: Mus musculus
Type: Gene Ontology causal activity model

Annotated activities:
- Mir297c acts causally upstream of or within cellular response to leukemia inhibitory factor [expression pattern: PMID 20439489]